N(7)-methylguanine-tRNA biosynthesis in Streptococcus equi subsp. equi (strain 4047)

Class: tRNA modification

Member: tRNA (guanine-N(7)-)-methyltransferase, gene trmB (SEQ_0509), UniProt C0M8F7, EC 2.1.1.33
  guanosine(46) in tRNA + S-adenosyl-L-methionine = N(7)-methylguanosine(46) in tRNA + S-adenosyl-L-homocysteine [RHEA:42708]
  Evidence for the pathway: by sequence model
